Causal activity model. Organism: Homo sapiens.

1. protein-macromolecule adaptor activity, enabled by MLST8 [direct assay: PMID 31085701]
   input: MAPKAP1 [PMID 31085701]; MTOR [PMID 31085701]
   part of: TORC2 signaling [PMID 31085701]
   directly positively regulates (+) step 4 (MTOR protein serine/threonine kinase activity) [direct assay: PMID 31085701]; step 2 (MAPKAP1 enzyme-substrate adaptor activity) [direct assay: PMID 31085701]
2. enzyme-substrate adaptor activity, enabled by MAPKAP1 [direct assay: PMID 28264193]
   input: AKT1 [PMID 28264193]
   occurs in: plasma membrane [PMID 28143890]
   part of: TORC2 signaling [PMID 28264193]
   provides input for step 4 (MTOR protein serine/threonine kinase activity) [direct assay: PMID 28264193]
3. enzyme-substrate adaptor activity, enabled by RICTOR [direct assay: PMID 21343617]
   input: AKT1 [PMID 21343617]
   occurs in: plasma membrane [PMID 21867682]
   part of: TORC2 signaling [PMID 21343617]
   provides input for step 4 (MTOR protein serine/threonine kinase activity) [direct assay: PMID 21343617]
4. protein serine/threonine kinase activity, enabled by MTOR [direct assay: PMID 29424687]
   input: AKT1 [PMID 29424687]
   occurs in: plasma membrane [PMID 21867682]
   part of: TORC2 signaling [PMID 29424687]
   provides input for step 5 (PDPK1 protein serine/threonine kinase activity) [direct assay: PMID 29424687]
5. protein serine/threonine kinase activity, enabled by PDPK1 [direct assay: PMID 9094314]
   input: AKT1 [PMID 9094314]
   part of: positive regulation of phosphatidylinositol 3-kinase/protein kinase B signal transduction [PMID 9094314]
   directly positively regulates (+) step 6 (AKT1 protein serine/threonine kinase activity) [direct assay: PMID 9094314]
6. protein serine/threonine kinase activity, enabled by AKT1 [direct assay: PMID 16139227]
   part of: phosphatidylinositol 3-kinase/protein kinase B signal transduction [PMID 28147277]

Gene products: AKT1, MAPKAP1, MLST8, MTOR, PDPK1, RICTOR

Model: mTORC2 signaling (Human).